Oxyquinoline sulfate (NF)
KEGG drug D02414

Properties:
* Formula: (C9H7NO)2. H2SO4
* Exact mass: 388.0729
* Mol weight: 388.40

Efficacy:
* Disinfectant

Classification:
* Anatomical Therapeutic Chemical (ATC) classification > A ALIMENTARY TRACT AND METABOLISM > A01 STOMATOLOGICAL PREPARATIONS > A01A STOMATOLOGICAL PREPARATIONS > A01AB Antiinfectives and antiseptics for local oral treatment > A01AB07 Oxyquinoline
* Anatomical Therapeutic Chemical (ATC) classification > D DERMATOLOGICALS > D08 ANTISEPTICS AND DISINFECTANTS > D08A ANTISEPTICS AND DISINFECTANTS > D08AH Quinoline derivatives > D08AH03 Oxyquinoline
* Anatomical Therapeutic Chemical (ATC) classification > G GENITO URINARY SYSTEM AND SEX HORMONES > G01 GYNECOLOGICAL ANTIINFECTIVES AND ANTISEPTICS > G01A ANTIINFECTIVES AND ANTISEPTICS, EXCL. COMBINATIONS WITH CORTICOSTEROIDS > G01AC Quinoline derivatives > G01AC30 Oxyquinoline
* Anatomical Therapeutic Chemical (ATC) classification > R RESPIRATORY SYSTEM > R02 THROAT PREPARATIONS > R02A THROAT PREPARATIONS > R02AA Antiseptics > R02AA14 Oxyquinoline
* Classification of Japanese OTC drugs > Agents for sanitation > 81 Disinfectants
* Risk category of Japanese OTC drugs > Second-class OTC drugs > Inorganic and organic chemicals > Oxyquinoline

Comment:
* Quinoline derivative
* Same as: C18478
* ATC code: A01AB07 D08AH03 G01AC30 R02AA14
* Chemical structure group: DG00002

Cross-references:
* CAS: 134-31-6
* PubChem: 7849472
* ChEBI: 81774
* LigandBox: D02414
* J-GLOBAL: J262.533D
